goralatide + H2O = N-acetyl-L-seryl-L-aspartate + L-lysyl-L-proline
Rhea reaction RHEA:71455

Left side:
- goralatide [goralatide(1−)]: CHEBI:190701; formula C20H32N5O9, charge -1; SMILES CC(=O)N[C@@H](CO)C(=O)N[C@@H](CC(=O)[O-])C(=O)N[C@@H](CCCC[NH3+])C(=O)N1CCC[C@H]1C(=O)[O-]
- H2O [water]: CHEBI:15377; formula H2O, charge 0; SMILES O
Right side:
- N-acetyl-L-seryl-L-aspartate [N-acetyl-L-seryl-L-aspartate(2−)]: CHEBI:190702; formula C9H12N2O7, charge -2; SMILES CC(=O)N[C@@H](CO)C(=O)N[C@@H](CC(=O)[O-])C(=O)[O-]
- L-lysyl-L-proline [Lys-Pro(1+)]: CHEBI:190703; formula C11H22N3O3, charge 1; SMILES [NH3+]CCCC[C@H]([NH3+])C(=O)N1CCC[C@H]1C(=O)[O-]
Reaction SMILES (left to right): CC(=O)N[C@@H](CO)C(=O)N[C@@H](CC(=O)[O-])C(=O)N[C@@H](CCCC[NH3+])C(=O)N1CCC[C@H]1C(=O)[O-].[H]O[H]>>CC(=O)N[C@@H](CO)C(=O)N[C@@H](CC(=O)[O-])C(=O)[O-].[NH3+]CCCC[C@H]([NH3+])C(=O)N1CCC[C@H]1C(=O)[O-]
Status: approved, chemically balanced.

Enzymes curated in Swiss-Prot (9 proteins, 9 organisms):
- Homo sapiens (Human): ACE, Angiotensin-converting enzyme (P12821; physiological direction left-to-right; experimental; PMID:26403559, PMID:7876104, PMID:8257427)
- Mus musculus (Mouse): Ace, Angiotensin-converting enzyme (P09470; physiological direction left-to-right; experimental; PMID:11303049)
- Bos taurus (Bovine): ACE, Angiotensin-converting enzyme (P12820; physiological direction left-to-right; by similarity)
- Gallus gallus (Chicken): ACE, Angiotensin-converting enzyme (Q10751; physiological direction left-to-right; by similarity)
- Mesocricetus auratus (Golden hamster): Ace, Angiotensin-converting enzyme (Q50JE5; physiological direction left-to-right; by similarity)
- Oryctolagus cuniculus (Rabbit): ACE, Angiotensin-converting enzyme (P12822; physiological direction left-to-right; by similarity)
- Pan troglodytes (Chimpanzee): ACE, Angiotensin-converting enzyme (Q9GLN7; physiological direction left-to-right; by similarity)
- Rattus norvegicus (Rat): Ace, Angiotensin-converting enzyme (P47820; physiological direction left-to-right; by similarity)
- Sus scrofa (Pig): ACE, Angiotensin-converting enzyme (F1RRW5; physiological direction left-to-right; by similarity)

Literature: PMID:7876104, PMID:23056909, PMID:8257427
